Organism: Saccharomyces cerevisiae S288C
Source: YeastPathways SGD 22.5

Steps:
1. S-adenosyl-L-methionine + H+ => CO2 + S-adenosyl 3-(methylthio)propylamine (EC 4.1.1.50)
   enzyme: S-adenosylmethionine decarboxylase, encoded by SPE2 (YOL052C); activated by putrescine; inhibited by methylglyoxalbis(guanylhydrazone), brocresine, S-adenosyl 3-(methylthio)propylamine (competitive), semicarbazide; Km S-adenosyl-L-methionine 90 µM; evidence: experimental, PMID 11526206, 1108876, 2266128, 7929015
2. spermidine + S-adenosyl 3-(methylthio)propylamine => H+ + spermine + S-methyl-5'-thioadenosine (EC 2.5.1.22)
   enzyme: spermine synthase, encoded by SPE4 (YLR146C); evidence: experimental, PMID 9753363

Genes (2): SPE2, SPE4

This is the pathway spermine biosynthesis

Identifier: ARGSPECAT-PWY
Pathway class: Amide, Amidine, Amine, and Polyamine Biosynthesis
Part of: superpathway of methionine salvage pathway; superpathway of polyamine biosynthesis
Linked pathways: S-adenosyl-L-methionine -> S-adenosyl-L-methionine biosynthesis; spermine -> pantothenate and coenzyme A biosynthesis -> β-alanine biosynthesis IV; S-methyl-5'-thioadenosine -> methionine salvage pathway; spermidine -> spermidine biosynthesis I
